Target: KCNAB2
Organism: Homo sapiens
Identifier: Q13303
Protein name: Voltage-gated potassium channel subunit beta-2

Regulation collected from pathway and interaction resources:
PRKCA (Protein kinase C alpha type) acts on KCNAB2 [PhosphoSite, iPTMnet; PMID 12604245]
Signalling regulators without a cited paper, each acts on KCNAB2: CDK2, CDK5 [PhosphoSite]
E2F4 (Transcription factor E2F4) regulates transcription of KCNAB2 [HTRIdb, PAZAR, ReMap, DoRothEA confidence B; PMID 17531812, 21247883]
CTCF (Transcriptional repressor CTCF) regulates transcription of KCNAB2 [PAZAR, ReMap, DoRothEA confidence B; PMID 21795385]
ESR2 (Estrogen receptor beta) regulates transcription of KCNAB2 [PAZAR; PMID 21235772]
ETS1 (Protein C-ets-1) regulates transcription of KCNAB2 [PAZAR, ReMap, DoRothEA confidence B; PMID 20019798]
FOS (Protein c-Fos) regulates transcription of KCNAB2 [HOCOMOCO, PAZAR, DoRothEA confidence C; PMID 20139302]
HNF4A (Hepatocyte nuclear factor 4-alpha) regulates transcription of KCNAB2 [HOCOMOCO, PAZAR, DoRothEA confidence C; PMID 21646355]
MITF (Microphthalmia-associated transcription factor) regulates transcription of KCNAB2 [PAZAR, ReMap, DoRothEA confidence B; PMID 21258399]
SMARCA4 (SWI/SNF-related matrix-associated actin-dependent regulator of chromatin subfamily A member 4) regulates transcription of KCNAB2 [PAZAR; PMID 19505939]
Phosphorylation at Ser31 by CDK2 [PhosphoSite]; CDK5 [PhosphoSite]
Phosphorylation at Ser266 by PRKCA [PhosphoSite]
Phosphorylation at Ser314 by PRKCA [PhosphoSite]
Binding partners, no direction known: ATXN1 [HPRD, SPIKE; PMID 16713569]; KCNA2 [BioGRID, HINT, HPRD, IntAct; PMID 8636142, 21357749, 33961781, 10428084]

Intercellular roles and location: intracellular, plasma membrane